Foxa1: innate immunity interactions
Curated in InnateDB. Organism: Mus musculus.

Complex of 3 interactors (physical association; Aacs dna). chromatin immunoprecipitation assay, hepatoma cell line, PMID 14521963
Complex of 3 interactors (physical association; Acsl3 dna). chromatin immunoprecipitation assay, hepatoma cell line, PMID 14521963
Complex of 3 interactors (physical association; Acsl5 dna). chromatin immunoprecipitation assay, hepatoma cell line, PMID 14521963
Complex of 3 interactors (physical association; Afp dna). chromatin immunoprecipitation assay, hepatoma cell line, PMID 14521963
Complex of 3 interactors (physical association; Alb dna). unspecified method, PMID 9811575; chromatin immunoprecipitation assay, hepatoma cell line, PMID 14521963
Complex of 3 interactors (physical association; Apoc1 dna). chromatin immunoprecipitation assay, hepatoma cell line, PMID 14521963
Complex of 3 interactors (physical association; Cdipt dna). chromatin immunoprecipitation assay, hepatoma cell line, PMID 14521963
Complex of 3 interactors (physical association; Cdkn1a dna). chromatin immunoprecipitation assay, hepatoma cell line, PMID 14521963
Complex of 3 interactors (physical association; Cyr61 dna). chromatin immunoprecipitation assay, hepatoma cell line, PMID 14521963
Complex of 3 interactors (physical association; Fabp6 dna). chromatin immunoprecipitation assay, hepatoma cell line, PMID 14521963
Complex of 3 interactors (physical association; Gaa dna). chromatin immunoprecipitation assay, hepatoma cell line, PMID 14521963
Complex of 3 interactors (physical association; Galk1 dna). chromatin immunoprecipitation assay, hepatoma cell line, PMID 14521963
Complex of 3 interactors (physical association; Gys1 dna). chromatin immunoprecipitation assay, hepatoma cell line, PMID 14521963
Complex of 3 interactors (physical association; Igfbp1 dna). chromatin immunoprecipitation assay, hepatoma cell line, PMID 14521963
Complex of 3 interactors (physical association; Pck2 dna). chromatin immunoprecipitation assay, hepatoma cell line, PMID 14521963
Complex of 3 interactors (physical association; Pfkl dna). chromatin immunoprecipitation assay, hepatoma cell line, PMID 14521963
Complex of 3 interactors (physical association; Pisd dna). chromatin immunoprecipitation assay, hepatoma cell line, PMID 14521963
Complex of 3 interactors (physical association; Pla2g1b dna). chromatin immunoprecipitation assay, hepatoma cell line, PMID 14521963
Complex of 3 interactors (physical association; Plin2 dna). chromatin immunoprecipitation assay, hepatoma cell line, PMID 14521963
Complex of 3 interactors (physical association; Sgpl1 dna). chromatin immunoprecipitation assay, hepatoma cell line, PMID 14521963
Complex of 3 interactors (physical association; Siae dna). chromatin immunoprecipitation assay, hepatoma cell line, PMID 14521963
Complex of 3 interactors (physical association; Ttr dna). unspecified method, PMID 9489767; chromatin immunoprecipitation assay, hepatoma cell line, PMID 14521963
Complex of 3 interactors (transcriptional regulation; Foxa1 dna). electrophoretic mobility supershift assay, epithelial cell of lung, lung, PMID 16998587